Organism: Clostridium perfringens (strain SM101 / Type A)

Member: tRNA (guanine-N(7)-)-methyltransferase, gene trmB (CPR_0422), UniProt Q0SVU9, EC 2.1.1.33
  guanosine(46) in tRNA + S-adenosyl-L-methionine = N(7)-methylguanosine(46) in tRNA + S-adenosyl-L-homocysteine [RHEA:42708]
  Function: Catalyzes the formation of N(7)-methylguanine at position 46 (m7G46) in tRNA.
  Evidence for the pathway: by sequence model

Pathway: N(7)-methylguanine-tRNA biosynthesis (trna modification) in Clostridium perfringens (strain SM101 / Type A).
